Regulated splicing through controlling the assembly of the core splicing machinery

Organism: Plasmodium falciparum 3D7
Source: Malaria Parasite Metabolic Pathways (MPMP)

Category: Genetic Information Processing > Transcription - RNA modification and degradation

Proteins in the map:
- PTB: PF3D7_0606500 (polypyrimidine tract binding protein, putative)
- RBP: PF3D7_0414500 (RNA-binding protein, putative)
- SF1: PF3D7_0623600 (splicing factor-like protein, putative)
- SF3A: PF3D7_0924700 (splicing factor 3A subunit 3, putative)
- SF3B: PF3D7_1461600 (splicing factor 3B subunit 2, putative)
- SR: PF3D7_0503300 (serine/arginine-rich splicing factor 12); PF3D7_0517300 (serine/arginine-rich splicing factor 1); PF3D7_1022400 (serine/arginine-rich splicing factor 4)
- U1: PF3D7_0812700 (U1 small nuclear ribonucleoprotein c, putative); PF3D7_1306900 (U1 small nuclear ribonucleoprotein A, putative); PF3D7_1367100 (U1 small nuclear ribonucleoprotein 70 kda homolog, putative)
- U2: PF3D7_0935000 (U2 small nuclear ribonucleoprotein B'', putative); PF3D7_1369700 (U2 small nuclear ribonucleoprotein A', putative)
- U2AF35: PF3D7_1119300 (splicing factor U2AF small subunit, putative)
- U2AF65: PF3D7_1468800 (splicing factor U2AF large subunit, putative)
